Text mining of the figure suggests these Homo sapiens genes: DAPK1, CDC42, RHO

Caption: (A) Model for the relationship of the innate immunity and wound closure pathways in C. elegans epidermal wound repair. (B) Possible mechanism of small GTPase regulation in wound healing.
Paper: A Gαq - Ca2+ signaling pathway promotes actin-mediated epidermal wound closure in C. elegans. Suhong Xu, et al. Curr Biol. ;21(23):1960-1967. PMC3237753, F7
Pathway figure: GAq - Ca2+ signaling pathway promotes actin-mediated epidermal wound closure
